Caption: Metformin inhibits mitochondrial complex 1. In this schematic, metformin is transported into the cell via the organic cation transporters, OCT 1, 2 and 3 and the plasma membrane monoamine transporter (PMAT). The transport of metformin out of the cell is mediated through the multidrug and toxin extrusion (MATE1/2) transporters. Metformin is thought to mediate most of its cellular effects via activation of AMPK and, in this schematic, metformin inhibits the electron transport chain of mitochondrial complex 1, which leads to a reduction in ATP levels, increasing the AMP/ATP ratio, thus increasing AMPK activation and also reduces the generation of reactive oxygen species (ROS). AMPK activation leads to an inhibition of the mTOR pathway, which would contribute to the antitumor effects of metformin. Metformin also has been shown to activate AMPK via the serine-threonine liver kinase B1 (LKB1) where phosphorylation (p) (activation) of AMPK occurs. The protein product of SIRT1, sirtuin1, is an upstream deacetylase, which activates LKB1 via deacetylation as indicated in the figure by loss of ac, at times of cellular stress and decreased cellular energy, when NAD+/NADH ratio is high and is also a putative site of action for metformin.
Paper: A Critical Review of the Evidence That Metformin Is a Putative Anti-Aging Drug That Enhances Healthspan and Extends Lifespan. Ibrahim Mohammed, et al. Front Endocrinol (Lausanne). 2021;12:718942. PMC8374068, F1
Pathway figure: Critical Review of the Evidence That Metformin Is a Putative Anti-Aging Drug That Enhances Healthspan and Extends Lifespan
